Regulon: pdxR regulon
Species: Corynebacterium glutamicum ATCC 13032
Database: CoryneRegNet 7
Regulator gene: cg0897

Activated targets (2):
Operon starting at cg0898
  - cg0898: site tagtccacttt, experimental, PMID 12948641, 20847010
  - cg0899: experimental, PMID 12948641, 20847010

Repressed targets (1):
- pdxR (cg0897): site tagaccacttt, predicted, PMID 20847010
